Pathway figure: Molecular mechanisms of radioactive iodine refractoriness in differentiated thyroid cancer: Impaired sodium iodide symporter (NIS) expression owing to altered signaling pathway activity and intracellular localization of NIS
Paper: Molecular mechanisms of radioactive iodine refractoriness in differentiated thyroid cancer: Impaired sodium iodide symporter (NIS) expression owing to altered signaling pathway activity and intracellular localization of NIS. Ji Min Oh, et al. Theranostics. 2021;11(13):6251-6277. PMC8120202, F2
Automatic matches of the figure's words to Homo sapiens gene names (unchecked): IK, DNMT1, FOXP3, LRP6, LRP5, SMAD4, SMAD2, SMAD3, CTNNB1, NOX4
Automatic matches of the figure's words to Mus musculus gene names (unchecked): Ik, Dnmt1, da, Foxp3, Lrp6, Lrp5, Smad4, Smad2, Smad3, Ctnnb1, Smad6, Smad7, Nox4

Caption: Molecular mechanisms involved in the regulation of thyroid-specific genes including sodium iodide symporter (NIS) in RAI-refractory differentiated thyroid cancer. (A) Notch signaling pathway. (B) TGF-ß/Smad signaling pathway. (C) Nuclear factor kappa-light-chain-enhancer of activated B cells (NF-κB) signaling pathway. (D) Wnt/ß-catenin signaling pathway. Abbreviations: DNMT1: DNA methyltransferase 1; FoxP3: forkhead transcription factor 3; HIF1-ɑ: hypoxia-inducible factor-ɑ; IκB: Inhibitory κB; LRP5/6: low-density lipoprotein receptor-related protein 5/6; NECD: notch extracellular domain; NICD: notch intracellular domain; NOX4: NADPH oxidase 4; P: phosphorylation; ROS: reactive oxygen species; Ub: ubiquitination. Images were created with BioRender.com.
